CHIR-98014
Type: synthetic organic

Targets:
glycogen synthase kinase 3 alpha [GSK3A] (inhibitor, inhibition; pIC50 9.2; human; PMID 12606497)
glycogen synthase kinase 3 beta [GSK3B] (inhibitor, inhibition; pIC50 9.2; human; PMID 12606497)